A compound

## Properties
* Formula: C24H40O5
* Exact mass: 408.2876
* Mol weight: 408.57

## Pathways
* Secondary bile acid biosynthesis (map00121)

## Classification
* Lipids > ST  Sterol lipids > ST04 Bile acids and derivatives > ST0401 C24 bile acids, alcohols, and derivatives

This compound is beta-Phocaecholate.
KEGG compound C17654
Also called: beta-Phocaecholic acid; (23R)-Hydroxychenodeoxycholate; (3alpha,5beta,7alpha,23R)-3,7,23-Trihydroxycholan-24-oic acid

## Cross-references
* CAS: 105369-89-9
* PubChem: 96023997
* ChEBI: 81249
* LIPIDMAPS: LMST04010102
* J-GLOBAL: J91.793A
